MNXR203414: reaction in the MetaNetX namespace

Reaction: eicosanoyl-CoA + 2 H(+) + 2 NADPH = eicosan-1-ol + 2 NADP(+) + CoA
Mass and charge balanced.

The same reaction in each source database:
- Rhea 81727: eicosanoyl-CoA + 2 NADPH + 2 H(+) = eicosan-1-ol + 2 NADP(+) + CoA
